Ortholog: tripartite motif-containing protein 42
KEGG ortholog K12018
Symbol: TRIM42

## Functional classification
* KEGG Orthology (KO) > Brite Hierarchies > Protein families: metabolism > Protein phosphatases and associated proteins
* KEGG Orthology (KO) > Brite Hierarchies > Protein families: genetic information processing > Ubiquitin system
* Protein phosphatases and associated proteins > Protein serine/threonine phosphatases > Phosphoprotein phosphatases (PPPs) > Protein phosphatase-1 > PP1-interacting proteins (PIPs)
* Ubiquitin system > Ubiquitin ligases (E3) > Single Ring-finger type E3 > TRIM/RBCC proteins

## Genes in model organisms
* Homo sapiens (human): TRIM42
* Mus musculus (house mouse): Trim42
* Rattus norvegicus (rat): Trim42

## References
* Meroni G and Diez-Roux G. TRIM/RBCC, a novel class of 'single protein RING finger' E3 ubiquitin ligases. Bioessays 27:1147-57 (2005) doi:10.1002/bies.20304
